# Thrombomodulin alfa (USAN/INN)
KEGG drug D06410
Also called: Thrombomodulin alfa (genetical recombination) (JAN)

Properties:
* Formula: C2230H3357N633O718S50
* Exact mass: 52090.1667
* Mol weight: 52124.69

Efficacy:
* Anticoagulant, Anti-inflammatory

Targets:
* F2a

Pathways of the targets:
* Complement and coagulation cascades (hsa04610)
* Platelet activation (hsa04611)

Class:
* Blood modifier agent
* DG01950  Antithrombotic agent

Classification:
* Therapeutic category of drugs in Japan > 3  Agents affecting metabolism > 33  Blood and body fluid agents > 333  Anticoagulants > 3339  Others
* Drug groups > Blood modifier agent > DG01950  Antithrombotic agent
* Target-based classification of drugs > Peptidases and inhibitors > Serine peptidases > Chymotrypsin family > F2a
* New drug approvals in Japan [br08318.html] > Drugs with new active ingredients
* New drug approvals in the USA, Europe and Japan [br08328.html] > Approval dates by FDA, EMA and PMDA

Comment:
* recombinant Thrombomodulin
* Therapeutic category: 3339
* Product: D06410<JP>

Cross-references:
* CAS: 120313-91-9
* PubChem: 47208067
